EML2 (echinoderm microtubule associated protein like 2)
Signalling relations curated in SPIKE. Organism: Homo sapiens.

Interacts with: IKBKE (IP) [PMID 17353931]; FTSJ1 (IP) [PMID 17353931]; HLA-B (IP) [PMID 17353931]; NEK6 (Y2H) [PMID 17145710, 17353931]